# BDNF/NT-3 growth factors receptor (gene NTRK2, UniProt Q16620, HMDBP01149, locus 9q22.1); also called GP145-TrkB, Neurotrophic tyrosine kinase receptor type 2, Trk-B, TrkB tyrosine kinase

Organism: Homo sapiens
Type: enzyme
EC: 2.7.10.1
Location: Membrane; Single-pass type I membrane protein
General function: Involved in protein kinase activity
Specific function: Receptor for brain-derived neurotrophic factor (BDNF), neurotrophin-3 and neurotrophin-4/5 but not nerve growth factor (NGF). Involved in the development and/or maintenance of the nervous system. This is a tyrosine-protein kinase receptor. Known substrates for the TRK receptors are SHC1, PI-3 kinase, and PLC- gamma-1
Domains: Pkinase_Tyr (PF07714), I-set (PF07679), LRRNT (PF01462)

## Associated metabolites
Adenosine triphosphate; ADP

## Gene Ontology
Component: integral to plasma membrane; membrane; integral to membrane; intrinsic to membrane; membrane part; cell part
Function: molecular transducer activity; receptor activity; signal transducer activity; binding; protein kinase activity; protein tyrosine kinase activity; transmembrane receptor protein tyrosine kinase activity; neurotrophin receptor activity; adenyl ribonucleotide binding; nucleoside binding; purine nucleoside binding; kinase activity; transferase activity, transferring phosphorus-containing groups; transferase activity; adenyl nucleotide binding; atp binding; protein binding; catalytic activity
Process: enzyme linked receptor protein signaling pathway; transmembrane receptor protein tyrosine kinase signaling pathway; metabolic process; protein amino acid phosphorylation; cellular metabolic process; phosphorylation; cell surface receptor linked signaling pathway; signaling pathway; signaling; phosphate metabolic process; phosphorus metabolic process

## References
PMID 15489334, PMID 15164053, PMID 16335952, PMID 17344846, PMID 7789988, PMID 7823156, PMID 7936202, PMID 11798182, PMID 7574684, PMID 10388563, PMID 11738045, PMID 18293376